NAD(+) biosynthesis in Staphylococcus aureus (strain Mu50 / ATCC 700699)

Class: Cofactor biosynthesis

Sub-pathway: deamido-NAD(+) from nicotinate D-ribonucleotide
Step 1 of 1: Probable nicotinate-nucleotide adenylyltransferase, gene nadD (SAV1594), UniProt P65501, EC 2.7.7.18
  nicotinate beta-D-ribonucleotide + ATP + H(+) = deamido-NAD(+) + diphosphate [RHEA:22860]
  Evidence for the pathway: by sequence model

Sub-pathway: NAD(+) from deamido-NAD(+) (ammonia route)
Step 1 of 1: NH(3)-dependent NAD(+) synthetase, gene nadE (SAV1912), UniProt P65506, EC 6.3.1.5
  deamido-NAD(+) + NH4(+) + ATP = AMP + diphosphate + NAD(+) + H(+) [RHEA:21188]
  Evidence for the pathway: by sequence model
